Reaction: NADH (MNXM10) + 2 H(+) (MNXM1) + NH4(+) (MNXM729302) + L-pyrrolysine (MNXM739964) = (3R)-3-methyl-D-ornithyl-N(6)-L-lysine (MNXM31058) + NAD(+) (MNXM8)
Mass and charge balanced.
Compounds:
- NADH (MNXM10; chebi:57945), C21H27N7O14P2, charge -2, SMILES NC(=O)C1=CN([C@@H]2O[C@H](COP(=O)([O-])OP(=O)([O-])OC[C@H]3O[C@@H](N4C=NC5=C4N=CN=C5N)[C@H](O)[C@@H]3O)[C@@H](O)[C@H]2O)C=CC1
- H(+) (MNXM1; mnx:PROTON), H, charge 1, SMILES [H+]
- NH4(+) (MNXM729302; chebi:28938), H4N, charge 1, SMILES [H][N+]([H])([H])[H]
- L-pyrrolysine (MNXM739964; chebi:58499), C12H21N3O3, charge 0, SMILES C[C@@H]1CC=N[C@H]1C(=O)NCCCC[C@H]([NH3+])C(=O)[O-]
- (3R)-3-methyl-D-ornithyl-N(6)-L-lysine (MNXM31058; chebi:64643), C12H28N4O3, charge 2, SMILES C[C@H](CC[NH3+])[C@@H]([NH3+])C(=O)NCCCC[C@H]([NH3+])C(=O)[O-]
- NAD(+) (MNXM8; chebi:57540), C21H26N7O14P2, charge -1, SMILES NC(=O)C1=CC=C[N+]([C@@H]2O[C@H](COP(=O)([O-])OP(=O)([O-])OC[C@H]3O[C@@H](N4C=NC5=C4N=CN=C5N)[C@H](O)[C@@H]3O)[C@@H](O)[C@H]2O)=C1

The same reaction in each source database:
- MetaCyc: N6-[(3R)-3-methyl-D-ornithinyl]-L-lysine + NAD+ => L-pyrrolysine + ammonium + NADH + 2 H+
- Rhea: (3R)-3-methyl-D-ornithyl-N(6)-L-lysine + NAD(+) = L-pyrrolysine + NH4(+) + NADH + 2 H(+)
- ModelSEED: NAD + (2R,3R)-3-methylornithinyl-N6-lysine = NADH + NH3 + 2 H+ + Pyrrolysine

Names: (3R)-3-methyl-D-glutamyl-semialdehyde-Nepsilon-L-lysine synthase
EC numbers: 1.4.1
Source identifiers: MetaCyc RXN-13084, Rhea 79083, ModelSEED rxn47287
MetaNetX MNXR117898
